GSK3B (glycogen synthase kinase 3 beta)
Bos taurus, PhosphoSitePlus kinase-substrate dataset

Notation: residue and position, then seven residues on each side, with modifiable residues in lower case

Substrates (1):
- PPP1R16B (protein phosphatase 1 regulatory subunit 16B): S333 LRHKSSLsRRTsSAG (in vitro, human kinase)
